Relations of Homo sapiens AGTR1 in NCI Pathway Interaction Database, through Pathway Commons
The pairs below are inferred automatically from reactions and complexes. Any citations are for those, not for the pair itself.

AGTR1 changes the state of ARF6 [PMID 9417041, 10480924, 11226253, 11532961, 12447393, 12920129 and 6 more].